MGMT demethylation is a known factor in the resistance of temozolomide (TMZ), which is the mainstream drug
Aberrant Transcriptional Regulation of Super-enhancers by RET Finger Protein-histone Deacetylase 1 Complex in Glioblastoma: Chemoresistance to Temozolomide. Atsushi NATSUME, et al. Neurol Med Chir (Tokyo). 2019 Aug;59(8):293-298. PMC6694022, F1

MGMT demethylation is a known factor in the resistance of temozolomide (TMZ), which is the mainstream drug. The PARP1–PARP binding protein (PARPBP) complex also contributes to TMZ resistance by the BER pathway. Depletion of RET finger protein (RFP) decreases the transcription of PARPBP, and destroys the formation of complex, leading to cytotoxicity.

Automatic matches of the figure's words to Homo sapiens gene names (unchecked): TRIM27, PARP1, PARPBP
